# Paired box protein Pax-6 (gene PAX6, UniProt P63015, HMDBP13574); also called Oculorhombin

Organism: Mus musculus
Specific function: Transcription factor with important functions in the development of the eye, nose, central nervous system and pancreas. Required for the differentiation of pancreatic islet alpha cells (PubMed:9163426). Competes with PAX4 in binding to a common element in the glucagon, insulin and somatostatin promoters. Regulates specification of the ventral neuron subtypes by establishing the correct progenitor domains (By similarity). Acts as a transcriptional repressor of NFATC1-mediated gene expression (PubMed:23990468).
Domains: Homeobox (PF00046), PAX (PF00292)

## Pathways
Maturity onset diabetes of the young (map04950); Signaling pathways regulating pluripotency of stem cells (map04550)

## Associated metabolites
Glucagon

## Gene Ontology
Biological process: cell differentiation; regulation of transcription, DNA-dependent; keratinocyte differentiation; positive regulation of cell death; retina development in camera-type eye; glucose homeostasis; brain development; axonogenesis; anterior/posterior pattern specification; blood vessel development; hindbrain development; negative regulation of cell proliferation; pituitary gland development; positive regulation of gene expression; neuron migration; positive regulation of transcription, DNA-dependent; negative regulation of transcription from RNA polymerase II promoter; regulation of gene expression; forebrain development; epithelial cell development; regulation of transcription from RNA polymerase II promoter; positive regulation of transcription from RNA polymerase II promoter; camera-type eye development; negative regulation of neuron differentiation; gene expression; regulation of cell migration; dorsal/ventral pattern formation; axon guidance; olfactory bulb development; cell fate commitment; establishment of mitotic spindle orientation; regulation of neuron differentiation; astrocyte differentiation; embryonic camera-type eye morphogenesis; negative regulation of neural precursor cell proliferation; negative regulation of protein phosphorylation; smoothened signaling pathway; olfactory bulb mitral cell layer development; negative regulation of epithelial cell proliferation; eye photoreceptor cell development; positive regulation of neuroblast proliferation; neural crest cell migration; signal transduction involved in regulation of gene expression; cellular response to leukemia inhibitory factor; regulation of neuron projection development; cell fate determination; commitment of neuronal cell to specific neuron type in forebrain; anatomical structure development; cerebral cortex regionalization; cornea development in camera-type eye; dorsal/ventral axis specification; forebrain dorsal/ventral pattern formation; forebrain-midbrain boundary formation; habenula development; insulin metabolic process; interkinetic nuclear migration; iris morphogenesis; lacrimal gland development; learned vocalization behavior or vocal learning; lens development in camera-type eye; neural precursor cell proliferation; oligodendrocyte cell fate specification; pallium development; pancreatic A cell development; pancreatic A cell differentiation; positive regulation of cell fate specification; positive regulation of core promoter binding; positive regulation of epithelial cell differentiation; positive regulation of glucagon secretion; positive regulation of glutamatergic neuron differentiation; positive regulation of neuron migration; protein localization to organelle; regionalization; regulation of asymmetric cell division; regulation of neurogenesis; regulation of timing of cell differentiation; rhombomere morphogenesis; salivary gland morphogenesis; sensory neuron migration; telencephalon regionalization; type B pancreatic cell differentiation; ventral spinal cord development
Cellular component: cytosol; cytoplasm; nucleus; nucleoplasm; chromatin; transcription factor complex
Molecular function: RNA binding; protein kinase binding; chromatin binding; DNA binding; sequence-specific DNA binding; sequence-specific DNA binding transcription factor activity; RNA polymerase II core promoter proximal region sequence-specific DNA binding; transcription factor binding; double-stranded DNA binding; AT DNA binding; DNA-binding transcription factor activity, RNA polymerase II-specific; DNA-binding transcription activator activity, RNA polymerase II-specific; ubiquitin protein ligase binding; sequence-specific double-stranded DNA binding; transcription regulatory region sequence-specific DNA binding; DNA-binding transcription repressor activity, RNA polymerase II-specific; co-SMAD binding; histone acetyltransferase binding; HMG box domain binding; R-SMAD binding; RNA polymerase II core promoter sequence-specific DNA binding

## References
PMID 15489334, PMID 16141072, PMID 1687460, PMID 11779807, PMID 1685142, PMID 1684639, PMID 9163426, PMID 17901057, PMID 18628401, PMID 21084637, PMID 23990468